Hypothetical biosynthetic pathway for conversion of l-allo-isoleucine into CMA
Characterization of CmaA, an Adenylation-Thiolation Didomain Enzyme Involved in the Biosynthesis of Coronatine. Robin Couch, et al. J Bacteriol. 2004 Jan;186(1):35-42. PMC303444, F7
